Reactions and enzymes of one metabolic pathway
1. glycine + H2O + O2 = glyoxylate + NH3 + H2O2
   enzyme: glycine oxidase (EC 1.4.3.19) [Bacillus subtilis subsp. subtilis str. 168 thiO]; L-amino-acid oxidase (EC 1.4.3.2) [Homo sapiens IL4I1; Mus musculus Il4i1; Bacillus subtilis subsp. subtilis str. 168 yobN]; D-amino-acid oxidase (EC 1.4.3.3) [Homo sapiens DAO; Mus musculus Dao]
   note: natural substrates
   ids: KEGG R00366; MetaCyc 1.4.3.19-RXN; SABIO-RK 833; BRENDA BR40536
2. butanoyl-CoA + H2O + glyoxylate = 3-ethylmalate + CoA
   enzyme: 3-ethylmalate synthase (EC 2.3.3.7)
   note: natural substrates
   ids: KEGG R01180; MetaCyc 3-ETHYLMALATE-SYNTHASE-RXN; BRENDA BR44129
3. 2-methylpropan-1-ol + NAD+ = 2-methyl-propan-1-one + NADH
   enzyme: alcohol dehydrogenase (EC 1.1.1.1) [Homo sapiens ADH1A, ADH1B, ADH1C, ADH6, ADH7, ADH5; Mus musculus Adh1, Adh7, Adh5; Saccharomyces cerevisiae S288C ADH1, ADH2, ADH3, ADH4, ADH5, SFA1; Escherichia coli K-12 yiaY, adhE, adhP, eutG, frmA; Arabidopsis thaliana ADH1, At1g22430, At1g22440, At1g32780, At1g64710, At4g22110, At5g24760, At5g42250, ADH2]; alcohol dehydrogenase (NADP+) (EC 1.1.1.2) [Homo sapiens AKR1A1, AKR7A3; Mus musculus Akr1a1; Saccharomyces cerevisiae S288C ADH6, ADH7, YPR1; Escherichia coli K-12 ahr, dkgA, dkgB, gpr, yahK, yeaE, yqhD]; cyclohexanol dehydrogenase (EC 1.1.1.245)
   note: natural substrates
   ids: MetaCyc RXN-7657; SABIO-RK 9859; BRENDA BS186845
4. 2-oxoisopentanoate = CO2 + isobutanal
   enzyme: pyruvate decarboxylase (EC 4.1.1.1) [Arabidopsis thaliana PDC1, PDC2, PDC3, PDC4]; benzoylformate decarboxylase (EC 4.1.1.7); branched-chain-2-oxoacid decarboxylase (EC 4.1.1.72) [Saccharomyces cerevisiae S288C ARO10, PDC1, PDC5, PDC6, THI3]; acetolactate synthase (EC 2.2.1.6) [Saccharomyces cerevisiae S288C ILV2; Escherichia coli K-12 ilvB, ilvG, ilvH, ilvI, ilvM, ilvN; Arabidopsis thaliana ALS; Bacillus subtilis subsp. subtilis str. 168 ilvB, ilvH, alsS]
   note: natural substrates
   ids: MetaCyc RXN-7643; BRENDA BS363283
5. 2-ketopentanoic acid = butanal + CO2
   enzyme: pyruvate decarboxylase (EC 4.1.1.1) [Arabidopsis thaliana PDC1, PDC2, PDC3, PDC4]; benzoylformate decarboxylase (EC 4.1.1.7); branched-chain-2-oxoacid decarboxylase (EC 4.1.1.72) [Saccharomyces cerevisiae S288C ARO10, PDC1, PDC5, PDC6, THI3]
   note: natural substrates
   ids: MetaCyc RXN-14985; SABIO-RK 10924; BRENDA BS381007
6. 3-methyl-2-oxobutanoate = 2-oxovalerate
   enzyme: no enzyme assigned
   note: natural substrates
   ids: MetaCyc RXN-14984
7. 3-ethylmalate + NAD+ = 3-ethylpyruvate + NADH + CO2
   enzyme: 3-isopropylmalate dehydrogenase (EC 1.1.1.85) [Saccharomyces cerevisiae S288C LEU2; Escherichia coli K-12 leuB; Arabidopsis thaliana IMDH1, IMDH2, IMDH3; Bacillus subtilis subsp. subtilis str. 168 leuB]
   note: natural substrates
   ids: MetaCyc RXN-14986; SABIO-RK 16160; BRENDA BS355854
8. butanal + NADH + H+ = butanol + NAD+
   enzyme:  (EC 1.1.1); alcohol dehydrogenase (EC 1.1.1.1) [Homo sapiens ADH1A, ADH1B, ADH1C, ADH6, ADH7, ADH5; Mus musculus Adh1, Adh7, Adh5; Saccharomyces cerevisiae S288C ADH1, ADH2, ADH3, ADH4, ADH5, SFA1; Escherichia coli K-12 yiaY, adhE, adhP, eutG, frmA; Arabidopsis thaliana ADH1, At1g22430, At1g22440, At1g32780, At1g64710, At4g22110, At5g24760, At5g42250, ADH2]; L-threonine 3-dehydrogenase (EC 1.1.1.103) [Mus musculus Tdh; Escherichia coli K-12 yiaY, tdh; Bacillus subtilis subsp. subtilis str. 168 tdh]; all-trans-retinol dehydrogenase (NAD+) (EC 1.1.1.105) [Homo sapiens ADH1B, ADH4, ADH7, HSD17B13, DHRS9, DHRS7C, HSD17B6, RDH16, SDR16C5; Mus musculus Adh4, Adh7, Hsd17b13, Dhrs9, Dhrs7c, Hsd17b6, Rdh16, Rdh7, Sdr16c5]; long-chain-alcohol dehydrogenase (EC 1.1.1.192); alcohol dehydrogenase (NADP+) (EC 1.1.1.2) [Homo sapiens AKR1A1, AKR7A3; Mus musculus Akr1a1; Saccharomyces cerevisiae S288C ADH6, ADH7, YPR1; Escherichia coli K-12 ahr, dkgA, dkgB, gpr, yahK, yeaE, yqhD]; 1,3-propanediol dehydrogenase (EC 1.1.1.202); aldose reductase (EC 1.1.1.21) [Homo sapiens AKR1B1; Mus musculus Akr1b7, Akr1b8, Akr1b1; Saccharomyces cerevisiae S288C GRE3]; methanol dehydrogenase (EC 1.1.1.244); cyclohexanol dehydrogenase (EC 1.1.1.245); 3-methylbutanal reductase (EC 1.1.1.265) [Saccharomyces cerevisiae S288C GRE2]; S-(hydroxymethyl)mycothiol dehydrogenase (EC 1.1.1.306); glycerol dehydrogenase (EC 1.1.1.6) [Escherichia coli K-12 gldA]; alcohol dehydrogenase [NAD(P)+] (EC 1.1.1.71) [Homo sapiens CBR1; Mus musculus Cbr1]; octanol dehydrogenase (EC 1.1.1.73); (S,S)-butanediol dehydrogenase (EC 1.1.1.76); (R)-specific secondary alcohol dehydrogenase (NADH) (EC 1.1.1.B4)
   note: NADPH (see R03545); natural substrates
   ids: KEGG R03544; MetaCyc RXN-161; SABIO-RK 3328; BRENDA BS165070_WOP
Gene names in square brackets are Swiss-Prot proteins with that EC number.

Pathway: butanol and isobutanol biosynthesis (engineered) (MetaCyc pathway; reactions matched in BKMS-react)